Enzyme: versiconal hemiacetal acetate esterase
EC 3.1.1.94
Class: Hydrolases > Acting on ester bonds > Carboxylic-ester hydrolases
Systematic name: versiconal-hemiacetal-acetate O-acetylhydrolase
Also called: VHA esterase

## Reaction
* (1) versiconal hemiacetal acetate + H2O = versiconal + acetate
* (2) versiconol acetate + H2O = versiconol + acetate

## Reactions in KEGG
* Versiconal hemiacetal acetate + H2O <=> Versiconal + Acetate (R10401)
* Versiconol acetate + H2O <=> Versiconol + Acetate (R10398)

## Substrates
* versiconal hemiacetal acetate; H2O; versiconol acetate

## Products
* versiconal; acetate; versiconol

## Pathways
* Aflatoxin biosynthesis (map00254)
* Metabolic pathways (map01100)
* Biosynthesis of secondary metabolites (map01110)

## Comment
* Isolated from the mold Aspergillus parasiticus. Involved in a metabolic grid that leads to aflatoxin biosynthesis.

## Orthologs
* versiconal hemiacetal acetate esterase (ESTA, K17648)

## History
* EC 3.1.1.94 created 2013

## References
* Kusumoto K and Hsieh DP. Purification and characterization of the esterases involved in aflatoxin biosynthesis in Aspergillus parasiticus. Can J Microbiol 42:804-10 (1996) PMID:8776851
* Chang PK et al. The Aspergillus parasiticus estA-encoded esterase converts versiconal hemiacetal acetate to versiconal and versiconol acetate to versiconol in aflatoxin biosynthesis. Appl Environ Microbiol 70:3593-9 (2004) PMID:15184162
